Kinetic measurements of one enzymatic reaction
Bacillus sp.: quorum-quenching N-acyl-homoserine lactonase (EC 3.1.1.81), aiiA (Q9L8R8). Source: Specificity and enzyme kinetics of the quorum-quenching N-Acyl homoserine lactone lactonase (AHL-lactonase) (PMID 14734559).
  - forward direction; rate law Michaelis-Menten; recombinant; pH 7.4, 22 °C; concentration(N-Octanoyl-L-homoserine lactone) 0.0003 to 0.02 M, kcat/Km(N-Octanoyl-L-homoserine lactone) 1.05e+04 M^-1 s^-1, kcat 27.53 s^-1, concentration(unknown compound) 1e-06 M, Km(N-Octanoyl-L-homoserine lactone) 0.00261 M

Reaction: H2O + N-Octanoyl-L-homoserine lactone <-> N-Octanoyl-L-homoserine (SABIO-RK)
MetaNetX Reaction: MNXR116296
MetaCyc Reaction: RXN-10052